Relations of Homo sapiens TSPYL6 in Comparative Toxicogenomics Database, through Pathway Commons

TSPYL6 is affected by 5-aza-2'-deoxycytidine [PMID 21856257]; atrazine [PMID 22378314]; benzo[a]pyrene [PMID 22316170]; bis(2-ethylhexyl) phthalate [PMID 31163220]; valproic acid [PMID 29154799].